Transport in Escherichia coli UTI89
Subsystem of iUTI89_1310, a genome-scale metabolic model of Escherichia coli UTI89. It holds 15 reactions and 14 genes.

1. Octadecanoate transport via proton symport
   H+ [periplasm] + Octadecanoate (n-C18:0) [periplasm] -> H+ [cytosol] + Octadecanoate (n-C18:0) [cytosol]
   Genes: vacJ [UTI89_C2630]

2. L-gulonate transport
   L-gulonate [extracellular space] <-> L-gulonate [periplasm]
   Genes: phoE [UTI89_C0282] or ompN [UTI89_C1618] or ompC [UTI89_C2497]

3. Tetradecanoate transport via proton symport
   H+ [periplasm] + Tetradecanoate (n-C14:0) [periplasm] -> H+ [cytosol] + Tetradecanoate (n-C14:0) [cytosol]
   Genes: yfdC [UTI89_C2632]

4. Dodecanoate transport via proton symport
   Dodecanoate (n-C12:0) [periplasm] + H+ [periplasm] -> Dodecanoate (n-C12:0) [cytosol] + H+ [cytosol]
   Genes: yfdC [UTI89_C2632]

5. Myo-inositol transport
   H+ [periplasm] + Myo-Inositol [periplasm] -> H+ [cytosol] + Myo-Inositol [cytosol]

6. Inositol transport in via proton symport
   H+ [extracellular space] + Myo-Inositol [extracellular space] <-> H+ [cytosol] + Myo-Inositol [cytosol]

7. Tricarballylate transport into periplasm
   Tricarballylate [extracellular space] -> Tricarballylate [periplasm]

8. Octadecenoate transport via proton symport
   H+ [periplasm] + Octadecenoate (n-C18:1) [periplasm] -> H+ [cytosol] + Octadecenoate (n-C18:1) [cytosol]
   Genes: vacJ [UTI89_C2630]

9. Glycine betaine transport via proton symport (periplasm)
   Glycine betaine [periplasm] + H+ [periplasm] <-> Glycine betaine [cytosol] + H+ [cytosol]
   Genes: proP [UTI89_C4705]

10. Hexadecanoate transport via proton symport
   H+ [periplasm] + Hexadecanoate (n-C16:0) [periplasm] -> H+ [cytosol] + Hexadecanoate (n-C16:0) [cytosol]
   Genes: fadL [UTI89_C2629]

11. L-leucine transport in via sodium symport
   L-Leucine [periplasm] + Sodium [periplasm] <-> L-Leucine [cytosol] + Sodium [cytosol]
   Genes: brnQ [UTI89_C0423]

12. 1-deoxy-d-xyluose transport
   1-deoxy-D-xylulose [extracellular space] <-> 1-deoxy-D-xylulose [periplasm]
   Genes: phoE [UTI89_C0282] or ompN [UTI89_C1618] or ompC [UTI89_C2497]

13. Chitobiose transport via PTS
   Chitobiose [periplasm] + Phosphoenolpyruvate [cytosol] -> Chitobiose-6-phosphate [cytosol] + Pyruvate [cytosol]
   Genes: celC [UTI89_C1929] and celA [UTI89_C1931] and celB [UTI89_C1930] and ptsH [UTI89_C2749] and ptsI [UTI89_C2750] Closed in the default model.

14. Nicotinamide riboside transport
   N Ribosylnicotinamide [periplasm] -> N Ribosylnicotinamide [cytosol]
   Genes: pnuC [UTI89_C0748]

15. 4-hydroxy-L-threonine transport
   4-Hydroxy-L-threonine [extracellular space] <-> 4-Hydroxy-L-threonine [periplasm]
   Genes: phoE [UTI89_C0282] or ompN [UTI89_C1618] or ompC [UTI89_C2497]